REEP6 (receptor accessory protein 6)
Signalling relations curated in SPIKE. Organism: Homo sapiens.

Interacts with: FHIP1B (Y2H) [PMID 16189514, 17145710]; YWHAZ [PMID 15161933]